Disease: Aromatic L-amino acid decarboxylase deficiency
KEGG disease H01161
Category: Nervous system disease

Aromatic L-amino acid decarboxylase (AADC) deficiency is an autosomal recessive disorders of monoamine neurotransmitter metabolism, clinically characterized by vegetative symptoms, oculogyric crises, dystonia, and severe neurologic dysfunction in infancy. Mutations in the gene encoding for the enzyme AADC (DDC) lead to a severe combined deficiency of serotonin and the two catecholamines, dopamine and norepinephrine.

[Genes]
* DDC (dopa decarboxylase)

[Pathways]
* Tyrosine metabolism (hsa00350)
* Tryptophan metabolism (hsa00380)
* Dopaminergic synapse (hsa04728)

[Networks]
* Dopamine and serotonin metabolism (nt06028)
* Neuroactive ligand signaling (nt06544)

[Drugs]
* Eladocagene exuparvovec

[Classification]
* Human diseases in ICD-11 classification > 05 Endocrine, nutritional or metabolic diseases > Metabolic disorders > Inborn errors of metabolism > 5C59  Inborn errors of neurotransmitter metabolism
* Pathway-based classification of diseases > Amino acid metabolism > nt06028  Dopamine and serotonin metabolism
* Pathway-based classification of diseases > Signal transduction > nt06544  Neuroactive ligand signaling

[Cross-references]
* ICD-11: 5C59.00
* MeSH: C537437
* OMIM: 608643

[References]
* Pons R et al. Aromatic L-amino acid decarboxylase deficiency: clinical features, treatment, and prognosis. Neurology 62:1058-65 (2004) doi:10.1212/WNL.62.7.1058
* Brun L et al. Clinical and biochemical features of aromatic L-amino acid decarboxylase deficiency. Neurology 75:64-71 (2010) doi:10.1212/WNL.0b013e3181e620ae
